Candidate Homo sapiens genes, from OCR of the figure and alias matching: ABCC1, MARCKSL1, WLS, ATP8A2, FZD4, NMUR1, LPAR3, LGR6, MRGPRX3, MRGPRX4, GPR151, OXER1, GPRC6A, MRGPRX1, VN1R17P, GPR166P, GRM1, GRM2, GRM3, GRM4, GRM5, GRM6, GRM7, GRM8, CASR, GABBR1, GABBR2, GPR156, GPR158, GPR179, GPRC5A, GPRC5B, GPRC5C, GPRC5D, TRIM33, APRT, MFAP1

Caption: Schematic description of extracellular cAMP – adenosine signaling pathway for pancreatohepatorenal regulation of renin release. Created with BioRender
Paper: Extracellular cAMP: the past and visiting the future in cAMP-enriched extracellular vesicles. Aritra Bhadra, et al. Adv Biol (Weinh). ;5(12):e2101064-e2101064. PMC8767638, F4
Pathway figure: Extracellular cAMP: the past and visiting the future in cAMP-enriched extracellular vesicles
